EC 1.5.1.21: 1-piperideine-2-carboxylate/1-pyrroline-2-carboxylate reductase (NADPH) (BRENDA) (part 1 of 2)
Reaction: L-pipecolate + NADP+ = 1-piperideine-2-carboxylate + NADPH + H+
Class: Oxidoreductases > Acting on the CH-NH group of donors > With NAD+ or NADP+ as acceptor
Synonyms: 1,2-didehydropipecolate reductase, 1,2-didehydropipecolic reductase, CRYM, DELTA1-piperideine-2-carboxylate reductase, DELTA1-piperideine-2-carboxylate/DELTA1-pyrroline-2-carboxylate reductase, DELTA1-pyrroline-2-carboxylate reductase, DpkA, EC 1.5.1.14, ketimine reductase, L-pipecolate:NADP+ 2-oxidoreductase, lhpD, mu-crystallin, NAD(P)H-dependent DELTA1-pyrroline-2-carboxylate reductase, P2C reductase, P2C/Pyr2C reductase, PaLhpD, Pip2CR, Pyr2C reductase, Pyr2C/Pip2C reductase, reductase, DELTA 1-piperideine-2-carboxylate
BRENDA pathways: proline metabolism
KEGG pathways: Arginine and proline metabolism; Lysine degradation; Tropane, piperidine and pyridine alkaloid biosynthesis
MetaCyc pathways: L-lysine degradation II (L-pipecolate pathway); L-lysine degradation V; L-proline biosynthesis IV; N-hydroxy-L-pipecolate biosynthesis; trans-3-hydroxy-L-proline degradation

Protein in Pseudomonas putida: wild type and mutants [Chang 1974]; studied in [Payton 1982, Cao 1993]; dpkA (Q5FB93) (strain ATCC12633, gene dpkA) [Muramatsu 2005]; expression in Escherichia coli [Muramatsu 2006]
Natural substrates and products in Pseudomonas putida: DELTA1-piperideine-2-carboxylate + NADPH -> L-pipecolate + NADP+ [Chang 1974]; DELTA1-piperideine-2-carboxylate + NADPH -> L-pipecolate + NADP+ (D-lysine metabolism) [Payton 1982]; enzyme is involved in the catabolism of D-lysine and D-proline, pathway overview [Muramatsu 2005]
Substrates and products in Pseudomonas putida: DELTA1-piperideine-2-carboxylate + NADPH => L-pipecolate + NADP+ [Payton 1982]; DELTA1-pyrroline-5-carboxylate + NADPH + H+ <=> ? (very little activity) [Payton 1982]; diglutamate + NADPH + H+ <=> ? (very little activity) [Payton 1982]; poor substrates: DELTA1-pyrroline-5-carboxylate, pyroglutamate [Payton 1982]; DELTA1-piperideine-2-carboxylate + NADPH -> L-pipecolate + NADP+ [Cao 1993]; DELTA1-piperideine-2-carboxylate + NADPH <=> L-pipecolate + NADP+ (NADH is a poor electron donor, lower activity in the reverse reaction direction) [Muramatsu 2005]; DELTA1-pyrroline-2-carboxylate + NADPH <=> L-proline + NADP+ (NADH is a poor electron donor, lower activity in the reverse reaction direction) [Muramatsu 2005]; substrate specificity, enzyme shows no malate or lactate dehydrogenase activity [Muramatsu 2005]
Cofactors in Pseudomonas putida: NADH (poor coenzyme) [Payton 1982]; NADPH [Payton 1982]; NADPH (dependent on) [Muramatsu 2005]
Activators (+) in Pseudomonas putida: dithiothreitol (slight activation at 1 mM) [Payton 1982]; EDTA (slight activation at 1 mM) [Payton 1982]; Sodium diphosphate (slight activation at 1 mM) [Payton 1982]
Inhibitors (-) in Pseudomonas putida: Ca2+ (slight inhibition) [Payton 1982]; Co2+ (almost total inhibition at 0.1 mM) [Payton 1982]; Hg2+ (almost total inhibition at 0.1 mM) [Payton 1982]; KCN (slight inhibition) [Payton 1982]; Mg2+ (slight inhibition) [Payton 1982]; Mn2+ (almost total inhibition at 0.1 mM) [Payton 1982]; no effect: 0.1 mM L-cysteine, 0.1 mM iodoacetate [Payton 1982]; NADPH (substrate inhibition above 0.15 mM) [Payton 1982]; NaF [Payton 1982]; p-chloromercuribenzoate (almost total inhibition at 0.1 mM) [Payton 1982]; Zn2+ (almost total inhibition at 0.1 mM) [Payton 1982]; NADPH (inhibits the reverse reaction) [Muramatsu 2005]; pyrroline-2-carboxylate (inhibits the reverse reaction) [Muramatsu 2005]
Ki in Pseudomonas putida: substrate and product inhibition kinetics, overview [Muramatsu 2005]
KM in Pseudomonas putida: 0.13 mM for NADPH [Payton 1982]; 0.23 mM for DELTA1-piperideine-2-carboxylate [Payton 1982]; 0.28 mM for diglutamate [Payton 1982]; 0.4 mM for DELTA1-Pyrroline-5-carboxylate [Payton 1982]; kinetics [Muramatsu 2005]; 0.034 mM for NADP+ (pH 10.0, 35°C, with substrate L-proline) [Muramatsu 2005]; 0.034 mM for NADPH (pH 8.0, 35°C, with substrate DELTA1-pyrroline-2-carboxylate) [Muramatsu 2005]; 0.14 mM for NADP+ (pH 10.0, 35°C, with substrate L-pipecolate) [Muramatsu 2005]; 0.14 mM for NADPH (pH 8.0, 35°C, with substrate DELTA1-piperideine-2-carboxylate) [Muramatsu 2005]
Specific activity in Pseudomonas putida: 14.3 µmol/min/mg [Payton 1982]; 21.9 µmol/min/mg [Cao 1993]; 0.33 µmol/min/mg (purified recombinant enzyme, substrates DELTA1-pyrroline-2-carboxylate and NADH) [Muramatsu 2005]; 0.67 µmol/min/mg (purified recombinant enzyme, substrates DELTA1-piperideine-2-carboxylate and NADH) [Muramatsu 2005]; 1.4 µmol/min/mg (purified recombinant enzyme, substrates L-pipecolate and NADP+) [Muramatsu 2005]; 51 µmol/min/mg (purified recombinant enzyme, substrates DELTA1-pyrroline-2-carboxylate and NADPH) [Muramatsu 2005]; 92 µmol/min/mg (purified recombinant enzyme, substrates DELTA1-piperideine-2-carboxylate and NADPH) [Muramatsu 2005]
Source tissue in Pseudomonas putida: specificity for carbon sources, wild-type shows the highest growth rate on D-proline, the deletion mutant on L-lysine, overview [Muramatsu 2005]
Variants in Pseudomonas putida: dpk disruption mutant is unable to grow on D-lysine or D-proline as sole carbon source [Muramatsu 2005]
Molecular weight in Pseudomonas putida: 200000 Da (gel filtration) [Payton 1982]
pH optimum in Pseudomonas putida: 8-8.3 [Payton 1982]; 8 (assay at, forward reaction) [Muramatsu 2005]; 10 (assay at, reverse reaction) [Muramatsu 2005]
Temperature optimum in Pseudomonas putida: 30 °C (assay at) [Payton 1982]; 35 °C (assay at) [Muramatsu 2005]
Stability in Pseudomonas putida: dithiothreitol, 1 mM, protects during storage [Payton 1982]; EDTA, 1 mM, protects during storage and against heat inactivation at 50°C [Payton 1982]; NADP+, no protection during storage [Payton 1982]; NADPH, protection during storage [Payton 1982]; sodium diphosphate, 1 mM, protects during storage [Payton 1982]; very unstable during purification [Payton 1982]
Storage in Pseudomonas putida: 4°C, total loss of activity of the partially purified enzyme after 8 h, loss of activity can be prevented by adding low concentrations of EDTA, sodium diphosphate, dithiothreitol or L-pipecolic acid [Payton 1982]
Cloning in Pseudomonas putida: DNA sequence determination and analysis, overexpression in Escherichia coli [Muramatsu 2005]
Purification in Pseudomonas putida: recombinant enzyme from Escherichia coli, to homogeneity [Muramatsu 2005]
Application in Pseudomonas putida: synthesis (enzymatic system for synthesis of L-pipecolic acid from L-lysine by commercial L-lysine alpha-oxidase and extract of Escherichia coli producing recombinant enzyme and glucose dehydrogenase. System provides 27g/l of L-pipecolic acid in laboratory scale, with 99.7% enantiomeric excess) [Muramatsu 2006]
Names used in Pseudomonas putida: DELTA1-piperideine-2-carboxylate/DELTA1-pyrroline-2-carboxylate reductase [Muramatsu 2005]

Protein in Pseudomonas aeruginosa: lhpD (Q9I492) [Watanabe 2014]
Natural substrates and products in Pseudomonas aeruginosa: 1-piperideine-2-carboxylate + NADPH + H+ <=> L-pipecolate + NADP+ [Watanabe 2014]; 1-pyrroline-(4R)-hydroxy-2-carboxylate + NADPH + H+ <=> (4R)-hydroxy-L-proline + NADP+ [Watanabe 2014]; 1-pyrroline-2-carboxylate + NADPH + H+ <=> L-proline + NADP+ [Watanabe 2014]; cis-4-hydroxy-L-proline + NADPH + H+ <=> ? + NADP+ [Watanabe 2014]
Substrates and products in Pseudomonas aeruginosa: 1-piperideine-2-carboxylate + NADPH + H+ <=> L-pipecolate + NADP+ (the reaction equilibrium favors the direction toward NADPH-dependent reduction) [Watanabe 2014]; 1-pyrroline-2-carboxylate + NADPH + H+ <=> L-proline + NADP+ (the reaction equilibrium favors the direction toward NADPH-dependent reduction) [Watanabe 2014]; cis-3-hydroxy-L-proline + NADPH + H+ <=> ? + NADP+ (low activity) [Watanabe 2014]; cis-4-hydroxy-L-proline + NADPH + H+ <=> ? + NADP+ (low activity) [Watanabe 2014]; L-pipecolate + NADP+ <=> 1-piperideine-2-carboxylate + NADPH + H+ (the reaction equilibrium favors the direction toward NADPH-dependent reduction) [Watanabe 2014]; L-proline + NADP+ <=> 1-pyrroline-2-carboxylate + NADPH + H+ (the reaction equilibrium favors the direction toward NADPH-dependent reduction) [Watanabe 2014]; PaLhpD shows 32.8%, 14.4% and 12.2% activity for trans-3-hydroxy-L-proline, cis-4-hydroxy-L-proline, and cis-3-hydroxy-L-proline as a percent of L-proline in the oxidation reaction, respectively. Both L-proline and L-pipecolate undergo NADP+-dependent oxidization, but their kcat/Km values are 500 and 350fold lower than those with 1-pyrroline-2-carboxylate and 1-piperideine-2-carboxylate, respectively. No activity with trans-4-hydroxy-D-proline, D-proline, cis-4-hydroxy-D-proline, and cis-3-hydroxy-D-proline, poor activity with trans-4-hydroxy-L-proline [Watanabe 2014]; trans-3-hydroxy-L-proline + NADPH + H+ <=> ? + NADP+ (moderate activity) [Watanabe 2014]
Cofactors in Pseudomonas aeruginosa: no activity with NADH [Watanabe 2014]; NADP+ [Watanabe 2014]; NADPH [Watanabe 2014]
KM in Pseudomonas aeruginosa: 0.447 mM for 1-pyrroline-2-carboxylate (purified recombinant His-tagged enzyme, with NADPH, pH 7.0, 30°C) [Watanabe 2014]; 0.835 mM for 1-pyrroline-(4R)-hydroxy-2-carboxylate (purified recombinant His-tagged enzyme, with NADPH, pH 7.0, 30°C) [Watanabe 2014]; 1.57 mM for 1-piperideine-2-carboxylate (purified recombinant His-tagged enzyme, with NADPH, pH 7.0, 30°C) [Watanabe 2014]; 18.5 mM for L-proline (purified recombinant His-tagged enzyme, with NADPH, pH 7.0, 30°C) [Watanabe 2014]; 34.8 mM for L-pipecolate (purified recombinant His-tagged enzyme, with NADPH, pH 7.0, 30°C) [Watanabe 2014]; 132 mM for trans-3-hydroxy-L-proline (purified recombinant His-tagged enzyme, with NADPH, pH 7.0, 30°C) [Watanabe 2014]
kcat in Pseudomonas aeruginosa: 2.25 s-1 for L-pipecolate (purified recombinant His-tagged enzyme, with NADPH, pH 7.0, 30°C) [Watanabe 2014]; 3.42 s-1 for L-proline (purified recombinant His-tagged enzyme, with NADPH, pH 7.0, 30°C) [Watanabe 2014]; 4.53 s-1 for trans-3-hydroxy-L-proline (purified recombinant His-tagged enzyme, with NADPH, pH 7.0, 30°C) [Watanabe 2014]; 14.5 s-1 for 1-pyrroline-(4R)-hydroxy-2-carboxylate (purified recombinant His-tagged enzyme, with NADPH, pH 7.0, 30°C) [Watanabe 2014]; 35.3 s-1 for 1-piperideine-2-carboxylate (purified recombinant His-tagged enzyme, with NADPH, pH 7.0, 30°C) [Watanabe 2014]; 41.67 s-1 for 1-pyrroline-2-carboxylate (purified recombinant His-tagged enzyme, with NADPH, pH 7.0, 30°C) [Watanabe 2014]
kcat/KM in Pseudomonas aeruginosa: 0.034 mM-1 s-1 for trans-3-hydroxy-L-proline (purified recombinant His-tagged enzyme, with NADPH, pH 7.0, 30°C) [Watanabe 2014]; 0.065 mM-1 s-1 for L-pipecolate (purified recombinant His-tagged enzyme, with NADPH, pH 7.0, 30°C) [Watanabe 2014]; 0.185 mM-1 s-1 for L-proline (purified recombinant His-tagged enzyme, with NADPH, pH 7.0, 30°C) [Watanabe 2014]; 17.3 mM-1 s-1 for 1-pyrroline-(4R)-hydroxy-2-carboxylate (purified recombinant His-tagged enzyme, with NADPH, pH 7.0, 30°C) [Watanabe 2014]; 22.5 mM-1 s-1 for 1-piperideine-2-carboxylate (purified recombinant His-tagged enzyme, with NADPH, pH 7.0, 30°C) [Watanabe 2014]; 93.2 mM-1 s-1 for 1-pyrroline-2-carboxylate (purified recombinant His-tagged enzyme, with NADPH, pH 7.0, 30°C) [Watanabe 2014]
Specific activity in Pseudomonas aeruginosa: 0.49 µmol/min/mg (purified recombinant His-tagged enzyme, substrate trans-3-hydroxy-L-proline , pH 7.0, 30°C) [Watanabe 2014]; 0.679 µmol/min/mg (purified recombinant His-tagged enzyme, substrate L-pipecolate, pH 7.0, 30°C) [Watanabe 2014]; 1.98 µmol/min/mg (purified recombinant His-tagged enzyme, substrate L-proline, pH 7.0, 30°C) [Watanabe 2014]; 12.1 µmol/min/mg (purified recombinant His-tagged enzyme, substrates 1-pyrroline-(4R)-hydroxy-2-carboxylate and NADH, pH 7.0, 30°C) [Watanabe 2014]; 42.3 µmol/min/mg (purified recombinant His-tagged enzyme, substrate 1-piperideine-2-carboxylate, pH 7.0, 30°C) [Watanabe 2014]; 42.3 µmol/min/mg (purified recombinant His-tagged enzyme, substrate 1-pyrroline-2-carboxylate, pH 7.0, 30°C) [Watanabe 2014]
Function in Pseudomonas aeruginosa: evolution (enzyme Pyr2C reductase is a member of the ornithine cyclodeaminase/micro-crystallin superfamily and behaves similar to DkpA) [Watanabe 2014]; metabolism (the enzyme is not involved in the trans-3-hydroxy-L-proline pathway and the trans-4-hydroxy-L-proline pathway) [Watanabe 2014]
Source tissue in Pseudomonas aeruginosa: the organism cannot grow on trans-3-hydroxy-L-proline as sole carbon source [Watanabe 2014]
Subunits in Pseudomonas aeruginosa: homodimer (2 * 37165, sequence calculation, 2 * 40000, recombinant enzyme, SDS-PAGE) [Watanabe 2014]
Molecular weight in Pseudomonas aeruginosa: 78000 Da (recombinant enzyme, gel filtration) [Watanabe 2014]
pH optimum in Pseudomonas aeruginosa: 7 (reduction reaction of 1-pyrroline-2-carboxylate and 1-piperideine-2-carboxylate) [Watanabe 2014]; 10 (oxidation reaction of L-proline and L-pipecolate) [Watanabe 2014]
Temperature optimum in Pseudomonas aeruginosa: 30 °C (assay at) [Watanabe 2014]
Cloning in Pseudomonas aeruginosa: gene lhpD, DNA and amino acid sequence determination and analysis, phylogenetic tree, genetic organization of genes encoding enzyme involved in the trans-3-hydroxy-L-proline pathway and networks with D-lysine and D-proline, overview. Recombinant expression of His6-tagged enzyme in Escherichia coli [Watanabe 2014]
Names used in Pseudomonas aeruginosa: DELTA1-pyrroline-2-carboxylate reductase [Watanabe 2014]; lhpD [Watanabe 2014]; NAD(P)H-dependent DELTA1-pyrroline-2-carboxylate reductase [Watanabe 2014]; PaLhpD [Watanabe 2014]; Pyr2C reductase [Watanabe 2014]; Pyr2C/Pip2C reductase [Watanabe 2014]

Protein in Sus scrofa: studied in [Hallen 2013]; CRYM (F1RPC8) [Hallen 2017]
Natural substrates and products in Sus scrofa: 1-piperideine-2-carboxylate + NADPH + H+ <=> L-pipecolate + NADP+ [Hallen 2013]; 1-pyrroline-2-carboxylate + NADPH + H+ <=> L-proline + NADP+ [Hallen 2013]; DELTA1-piperideine 2-carboxylate + NADH + H+ -> L-pipecolate + NAD+ [Hallen 2017]; DELTA1-piperideine 2-carboxylate + NADPH + H+ -> L-pipecolate + NADP+ [Hallen 2017]; DELTA1-pyrrolidine 2-carboxylate + NADH + H+ -> L-pipecolate + NAD+ [Hallen 2017]; DELTA1-pyrrolidine 2-carboxylate + NADPH + H+ -> L-pipecolate + NADP+ [Hallen 2017]
Substrates and products in Sus scrofa: DELTA1-piperideine 2-carboxylate + NADPH + H+ -> L-pipecolate + NADP+ (the equilibrium position lies far toward formation of the six-membered ring structure L-pipecolate at neutral pH) [Hallen 2017]
Cofactors in Sus scrofa: the enzyme purified from porcine kidney exhibits a marked preference for NADPH over NADH [Hallen 2013]; NADPH [Hallen 2013, Hallen 2017]; NADH [Hallen 2017]
Inhibitors (-) in Sus scrofa: the enzyme activity is potently inhibited by thyroid hormones [Hallen 2017]
Function in Sus scrofa: metabolism (the enzyme is important in the L-pipecolate pathway, overview. Besides the pipecolate pathway, the enzyme is also involved in L-ornithine/L-glutamate/L-proline metabolism as well as sulfur-containing amino acid metabolism. There are two ways of lysine degradation, the saccharopine pathway and the pipecolate pathway, the latter dominates in the adult mammalian brain. Pathway regulation, overview) [Hallen 2017]; enzymes that reduce DELTA1-pyrroline-5-carboxylate/DELTA1-piperideine-6-carboxylate (Pyr5C/P6C) are aldimine reductases, whereas enzymes that reduce DELTA1-pyrroline-2-carboxylate/DELTA1-piperideine-2-carboxylate (Pyr2C/P2C) are ketimine reductases [Hallen 2017]; physiological function (CRYM has the ability to strongly bind thyroid hormones in an NADPH-dependent fashion. CRYM is also an enzyme, namely ketimine reductase, which catalyzes the NAD(P)H-dependent reduction of -C=N- (imine) double bonds of a number of cyclic ketimine substrates including sulfur-containing cyclic ketimines, the enzyme has a biological function in its degradative role as a DELTA1-piperideine-2-carboxylate (P2C) reductase in the pipecolate pathway of lysine metabolism. The pipecolate pathway is the main L-lysine degradation pathway in the adult brain. Potent regulation of ketimine reductase activity by thyroid hormones) [Hallen 2017]
Localisation in Sus scrofa: cytosol [Hallen 2013, Hallen 2017]; soluble [Hallen 2013]
Source tissue in Sus scrofa: kidney (high enzyme activity) [Hallen 2013]; astrocyte [Hallen 2017]; brain [Hallen 2017]; kidney [Hallen 2017]; satellite cell [Hallen 2017]
Molecular weight in Sus scrofa: 70000 Da [Hallen 2013]
Purification in Sus scrofa: native enzyme from kidney [Hallen 2013]
Names used in Sus scrofa: ketimine reductase [Hallen 2013, Hallen 2017]; P2C reductase [Hallen 2013]; P2C/Pyr2C reductase [Hallen 2013]; CRYM [Hallen 2017]; mu-crystallin [Hallen 2017]

Protein in Mus musculus: studied in [Hallen 2013]; Crym (O54983) [Hallen 2017]
Natural substrates and products in Mus musculus: 1-piperideine-2-carboxylate + NADPH + H+ <=> L-pipecolate + NADP+ [Hallen 2013]; 1-pyrroline-2-carboxylate + NADPH + H+ <=> L-proline + NADP+ [Hallen 2013]; DELTA1-piperideine 2-carboxylate + NADPH + H+ <=> L-pipecolate + NADP+ [Hallen 2017]; the same enzyme catalyzes the reduction of both DELTA1-piperideine-2-carboxylate and DELTA1-pyrrolidine-2-carboxylate, but is unable to catalyze the reduction of DELTA1-pyrroline-5-carboxylate and DELTA1-piperideine-6-carboxylate, which may be regarded as double bond positional isomers of DELTA1-piperideine-2-carboxylate and DELTA1-pyrrolidine-2-carboxylate, respectively [Hallen 2017]
Substrates and products in Mus musculus: DELTA1-piperideine 2-carboxylate + NADPH + H+ <=> L-pipecolate + NADP+ (the equilibrium position lies far toward formation of the six-membered ring structure L-pipecolate at neutral pH) [Hallen 2017]
Cofactors in Mus musculus: NADPH [Hallen 2013, Hallen 2017]
Inhibitors (-) in Mus musculus: the enzyme activity is potently inhibited by thyroid hormones [Hallen 2017]
Function in Mus musculus: metabolism (the enzyme is important in the L-pipecolate pathway, overview. Besides the pipecolate pathway, the enzyme is also involved in L-ornithine/L-glutamate/L-proline metabolism as well as sulfur-containing amino acid metabolism. There are two ways of lysine degradation, although the saccharopine pathway can be detected in the adult mouse brain, the pipecolate pathway greatly predominates in the adult mammalian brain. Pathway regulation, overview) [Hallen 2017]; enzymes that reduce DELTA1-pyrroline-5-carboxylate/DELTA1-piperideine-6-carboxylate (Pyr5C/P6C) are aldimine reductases, whereas enzymes that reduce DELTA1-pyrroline-2-carboxylate/DELTA1-piperideine-2-carboxylate (Pyr2C/P2C) are ketimine reductases [Hallen 2017]; physiological function (CRYM has the ability to strongly bind thyroid hormones in an NADPH-dependent fashion. CRYM is also an enzyme, namely ketimine reductase, which catalyzes the NAD(P)H-dependent reduction of -C=N- (imine) double bonds of a number of cyclic ketimine substrates including sulfur-containing cyclic ketimines, the enzyme has a biological function in its degradative role as a DELTA1-piperideine-2-carboxylate (P2C) reductase in the pipecolate pathway of lysine metabolism. The pipecolate pathway is the main L-lysine degradation pathway in the adult brain. Potent regulation of ketimine reductase activity by thyroid hormones) [Hallen 2017]
Localisation in Mus musculus: cytosol [Hallen 2013, Hallen 2017]; soluble [Hallen 2013]
Source tissue in Mus musculus: brain (especially in frontal and temporal cortex, with the striatum having the maximal specific activity. Both the level of L-pipecolate and P2C/Pyr2C reductase-specific activity differed considerably among the different brain regions) [Hallen 2013]; astrocyte [Hallen 2017]; brain [Hallen 2017]; satellite cell [Hallen 2017]
pH optimum in Mus musculus: 5.2 (reduction of 1-piperideine-2-carboxylate) [Hallen 2013]; 5.4 (reduction of 1-pyrroline-2-carboxylate) [Hallen 2013]
Names used in Mus musculus: ketimine reductase [Hallen 2013, Hallen 2017]; P2C reductase [Hallen 2013]; P2C/Pyr2C reductase [Hallen 2013]; CRYM [Hallen 2017]; mu-crystallin [Hallen 2017]

Protein in Rattus norvegicus: studied in [Hallen 2013]; Crym (Q9QYU4) [Hallen 2017]
Natural substrates and products in Rattus norvegicus: 1-piperideine-2-carboxylate + NADPH + H+ <=> L-pipecolate + NADP+ [Hallen 2013]; 1-pyrroline-2-carboxylate + NADPH + H+ <=> L-proline + NADP+ [Hallen 2013]; DELTA1-piperideine 2-carboxylate + NADPH + H+ <=> L-pipecolate + NADP+ [Hallen 2017]
Substrates and products in Rattus norvegicus: DELTA1-piperideine 2-carboxylate + NADPH + H+ <=> L-pipecolate + NADP+ (the equilibrium position lies far toward formation of the six-membered ring structure L-pipecolate at neutral pH) [Hallen 2017]
Cofactors in Rattus norvegicus: NADPH [Hallen 2013, Hallen 2017]
Inhibitors (-) in Rattus norvegicus: the enzyme activity is potently inhibited by thyroid hormones [Hallen 2017]
Function in Rattus norvegicus: metabolism (the enzyme is important in the L-pipecolate pathway, overview. Besides the pipecolate pathway, the enzyme is also involved in L-ornithine/L-glutamate/L-proline metabolism as well as sulfur-containing amino acid metabolism. There are two ways of lysine degradation, the saccharopine pathway and the pipecolate pathway, the latter dominates in the adult mammalian brain. Pathway regulation, overview) [Hallen 2017]; enzymes that reduce DELTA1-pyrroline-5-carboxylate/DELTA1-piperideine-6-carboxylate (Pyr5C/P6C) are aldimine reductases, whereas enzymes that reduce DELTA1-pyrroline-2-carboxylate/DELTA1-piperideine-2-carboxylate (Pyr2C/P2C) are ketimine reductases [Hallen 2017]; physiological function (CRYM has the ability to strongly bind thyroid hormones in an NADPH-dependent fashion. CRYM is also an enzyme, namely ketimine reductase, which catalyzes the NAD(P)H-dependent reduction of -C=N- (imine) double bonds of a number of cyclic ketimine substrates including sulfur-containing cyclic ketimines, the enzyme has a biological function in its degradative role as a DELTA1-piperideine-2-carboxylate (P2C) reductase in the pipecolate pathway of lysine metabolism. The pipecolate pathway is the main L-lysine degradation pathway in the adult brain. Potent regulation of ketimine reductase activity by thyroid hormones) [Hallen 2017]
Localisation in Rattus norvegicus: cytosol [Hallen 2013, Hallen 2017]; soluble [Hallen 2013]
Source tissue in Rattus norvegicus: brain (especially in frontal and temporal cortex, the level of L-pipecolate is highest in the cerebellum) [Hallen 2013]; astrocyte [Hallen 2017]; brain [Hallen 2017]; liver [Hallen 2017]; satellite cell [Hallen 2017]
pH optimum in Rattus norvegicus: 5.2 (reduction of 1-piperideine-2-carboxylate) [Hallen 2013]; 5.4 (reduction of 1-pyrroline-2-carboxylate) [Hallen 2013]
Names used in Rattus norvegicus: ketimine reductase [Hallen 2013, Hallen 2017]; P2C reductase [Hallen 2013]; P2C/Pyr2C reductase [Hallen 2013]; CRYM [Hallen 2017]; mu-crystallin [Hallen 2017]

Protein in Pseudomonas syringae: dpkA (Q4U331) [Goto 2005]
Substrates and products in Pseudomonas syringae: alpha-ketobutanoate + methylamine + NADPH -> N-methyl-2-aminobutanoate + NADP+ + H2O (10% of the rate with pyruvate) [Goto 2005]; alpha-ketohexanoate + methylamine + NADPH -> N-methyl-2-aminohexanoate + NADP+ + H2O (23% of the rate with pyruvate) [Goto 2005]; DELTA1-piperideine-2-carboxylate + NADPH -> L-pipecolate + NADP+ [Goto 2005]; DELTA1-pyrroline-2-carboxylate + NADPH -> L-proline + NADP+ [Goto 2005]; fluoropyruvate + methylamine + NADPH -> N-methylfluoroalanine + NADP+ + H2O (14% of the rate with pyruvate) [Goto 2005]; no substrate: alpha-ketovalerate, ammonia [Goto 2005]; phenylpyruvate + methylamine + NADPH -> N-methylphenylalanine + NADP+ + H2O (6.3% of the rate with pyruvate) [Goto 2005]; pyruvate + methylamine -> N-methylalanine [Goto 2005]
Cofactors in Pseudomonas syringae: NADH (specific activity with NADPH is 88fold higher than with NADH. Preferrence of NADPH over NADH is explained by cofactor binding site architecture) [Goto 2005]; NADPH (specific activity with NADPH is 88fold higher than with NADH. Preferrence of NADPH over NADH is explained by cofactor binding site architecture) [Goto 2005]
Inhibitors (-) in Pseudomonas syringae: 2-picolinate [Goto 2005]; pyrrole-2-carboxylate [Goto 2005]
Specific activity in Pseudomonas syringae: 140 µmol/min/mg (substrate pyruvate, 30°C, pH 10.0) [Goto 2005]; 150 µmol/min/mg (substrate DELTA1-piperideine-2-carboxylate, 30°C, pH 10.0) [Goto 2005]; 390 µmol/min/mg (substrate DELTA1-pyrroline-2-carboxylate, 30°C, pH 10.0) [Goto 2005]
Subunits in Pseudomonas syringae: dimer (2 * 36000, SDS-PAGE, crystallization data) [Goto 2005]
Molecular weight in Pseudomonas syringae: 36000 Da (2 * 36000, SDS-PAGE, crystallization data) [Goto 2005]
Temperature optimum in Pseudomonas syringae: 30-45 °C [Goto 2005]
Thermal stability in Pseudomonas syringae: 35 °C (stable for at least 30 min, pH 7.0) [Goto 2005]
Crystal structure in Pseudomonas syringae: unliganded form, in complex with NADPH, and with NADPH and pyrrole-2-carboxylate. subunit consists of domain I, NADPH-binding domain II, and domain III. Identification of catalytic Asp-Ser-His triad [Goto 2005]
Names used in Pseudomonas syringae: DpkA [Goto 2005]

Protein in Ovis aries: W5PYW4 [Hallen 2017]
Natural substrates and products in Ovis aries: DELTA1-piperideine 2-carboxylate + NADH + H+ -> L-pipecolate + NAD+ [Hallen 2017]; DELTA1-piperideine 2-carboxylate + NADPH + H+ -> L-pipecolate + NADP+ [Hallen 2017]; DELTA1-pyrrolidine 2-carboxylate + NADH + H+ -> L-pipecolate + NAD+ [Hallen 2017]; DELTA1-pyrrolidine 2-carboxylate + NADPH + H+ -> L-pipecolate + NADP+ [Hallen 2017]
Substrates and products in Ovis aries: DELTA1-piperideine 2-carboxylate + NADPH + H+ -> L-pipecolate + NADP+ (the equilibrium position lies far toward formation of the six-membered ring structure L-pipecolate at neutral pH) [Hallen 2017]
Cofactors in Ovis aries: NADH [Hallen 2017]; NADPH [Hallen 2017]
Inhibitors (-) in Ovis aries: the enzyme activity is potently inhibited by thyroid hormones [Hallen 2017]
Function in Ovis aries: metabolism (the enzyme is important in the L-pipecolate pathway, overview. Besides the pipecolate pathway, the enzyme is also involved in L-ornithine/L-glutamate/L-proline metabolism as well as sulfur-containing amino acid metabolism. There are two ways of lysine degradation, the saccharopine pathway and the pipecolate pathway, the latter dominates in the adult mammalian brain. Pathway regulation, overview) [Hallen 2017]; enzymes that reduce DELTA1-pyrroline-5-carboxylate/DELTA1-piperideine-6-carboxylate (Pyr5C/P6C) are aldimine reductases, whereas enzymes that reduce DELTA1-pyrroline-2-carboxylate/DELTA1-piperideine-2-carboxylate (Pyr2C/P2C) are ketimine reductases [Hallen 2017]; physiological function (CRYM has the ability to strongly bind thyroid hormones in an NADPH-dependent fashion. CRYM is also an enzyme, namely ketimine reductase, which catalyzes the NAD(P)H-dependent reduction of -C=N- (imine) double bonds of a number of cyclic ketimine substrates including sulfur-containing cyclic ketimines, the enzyme has a biological function in its degradative role as a DELTA1-piperideine-2-carboxylate (P2C) reductase in the pipecolate pathway of lysine metabolism. The pipecolate pathway is the main L-lysine degradation pathway in the adult brain. Potent regulation of ketimine reductase activity by thyroid hormones) [Hallen 2017]
Localisation in Ovis aries: cytosol [Hallen 2017]
Source tissue in Ovis aries: astrocyte [Hallen 2017]; brain [Hallen 2017]; satellite cell [Hallen 2017]
Names used in Ovis aries: CRYM [Hallen 2017]; ketimine reductase [Hallen 2017]; mu-crystallin [Hallen 2017]

Protein in Bos taurus: studied in [Hallen 2013]
Natural substrates and products in Bos taurus: 1-piperideine-2-carboxylate + NADPH + H+ <=> L-pipecolate + NADP+ [Hallen 2013]; 1-pyrroline-2-carboxylate + NADPH + H+ <=> L-proline + NADP+ [Hallen 2013]
Cofactors in Bos taurus: the enzyme purified from bovine cerebellum exhibits a marked preference for NADPH over NADH with substrate 1-piperideine-2-carboxylate [Hallen 2013]; NADPH [Hallen 2013]
Localisation in Bos taurus: cytosol [Hallen 2013]; soluble [Hallen 2013]
Source tissue in Bos taurus: brain [Hallen 2013]; cerebellum [Hallen 2013]
Subunits in Bos taurus: homodimer [Hallen 2013]
Molecular weight in Bos taurus: 50000 Da [Hallen 2013]
pH optimum in Bos taurus: 5 (reduction of 1-piperideine-2-carboxylate) [Hallen 2013]
Purification in Bos taurus: native enzyme from kidney [Hallen 2013]
Names used in Bos taurus: ketimine reductase [Hallen 2013]; P2C reductase [Hallen 2013]; P2C/Pyr2C reductase [Hallen 2013]

Protein in Canis lupus familiaris: studied in [Hallen 2017]
Natural substrates and products in Canis lupus familiaris: DELTA1-piperideine 2-carboxylate + NADPH + H+ <=> L-pipecolate + NADP+ [Hallen 2017]
Substrates and products in Canis lupus familiaris: DELTA1-piperideine 2-carboxylate + NADPH + H+ <=> L-pipecolate + NADP+ (the equilibrium position lies far toward formation of the six-membered ring structure L-pipecolate at neutral pH) [Hallen 2017]
Cofactors in Canis lupus familiaris: NADPH [Hallen 2017]
Inhibitors (-) in Canis lupus familiaris: the enzyme activity is potently inhibited by thyroid hormones [Hallen 2017]
Function in Canis lupus familiaris: metabolism (the enzyme is important in the L-pipecolate pathway, overview. Besides the pipecolate pathway, the enzyme is also involved in L-ornithine/L-glutamate/L-proline metabolism as well as sulfur-containing amino acid metabolism. There are two ways of lysine degradation, the saccharopine pathway and the pipecolate pathway, the latter dominates in the adult mammalian brain. Pathway regulation, overview) [Hallen 2017]; enzymes that reduce DELTA1-pyrroline-5-carboxylate/DELTA1-piperideine-6-carboxylate (Pyr5C/P6C) are aldimine reductases, whereas enzymes that reduce DELTA1-pyrroline-2-carboxylate/DELTA1-piperideine-2-carboxylate (Pyr2C/P2C) are ketimine reductases [Hallen 2017]; physiological function (CRYM has the ability to strongly bind thyroid hormones in an NADPH-dependent fashion. CRYM is also an enzyme, namely ketimine reductase, which catalyzes the NAD(P)H-dependent reduction of -C=N- (imine) double bonds of a number of cyclic ketimine substrates including sulfur-containing cyclic ketimines, the enzyme has a biological function in its degradative role as a DELTA1-piperideine-2-carboxylate (P2C) reductase in the pipecolate pathway of lysine metabolism. The pipecolate pathway is the main L-lysine degradation pathway in the adult brain. Potent regulation of ketimine reductase activity by thyroid hormones) [Hallen 2017]
Localisation in Canis lupus familiaris: cytosol [Hallen 2017]
Source tissue in Canis lupus familiaris: astrocyte [Hallen 2017]; brain [Hallen 2017]; satellite cell [Hallen 2017]
Names used in Canis lupus familiaris: CRYM [Hallen 2017]; ketimine reductase [Hallen 2017]; mu-crystallin [Hallen 2017]

References:
[Chang 1974] Chang, Y.F.; Adams, E. D-lysine catabolic pathway in Pseudomonas putida: interrelations with L-lysine catabolism (1974), J. Bacteriol., 117, 753-764.
[Payton 1982] Payton, C.W.; Chang, Y.F. DELTA1-Piperideine-2-carboxylate reductase of Pseudomonas putida (1982), J. Bacteriol., 149, 864-871.
[Cao 1993] Cao, X.; Kolonay, J.Jr.; Saxton, K.A.; Hartline, R.A. The OCT plasmid encodes D-lysine membrane transport and catabolic enzymes in Pseudomonas putida (1993), Plasmid, 30, 83-89.
[Muramatsu 2005] Muramatsu, H.; Mihara, H.; Kakutani, R.; Yasuda, M.; Ueda, M.; Kurihara, T.; Esaki, N. The putative malate/lactate dehydrogenase from Pseudomonas putida is an NADPH-dependent DELTA1-piperideine-2-carboxylate/DELTA1-pyrroline-2-carboxylate reductase involved in the catabolism of D-lysine and D-proline (2005), J. Biol. Chem., 280, 5329-5335.
[Muramatsu 2006] Muramatsu, H.; Mihara, H.; Yasuda, M.; Ueda, M.; Kurihara, T.; Esaki, N. Enzymatic synthesis of L-pipecolic acid by DELTA1-piperideine-2-carboxylate reductase from Pseudomonas putida (2006), Biosci. Biotechnol. Biochem., 70, 2296-2298.
[Goto 2005] Goto, M.; Muramatsu, H.; Mihara, H.; Kurihara, T.; Esaki, N.; Omi, R.; Miyahara, I.; Hirotsu, K. Crystal structures of DELTA1-piperideine-2-carboxylate/DELTA1-pyrroline-2-carboxylate reductase belonging to a new family of NAD(P)H-dependent oxidoreductases: conformational change, substrate recognition, and stereochemistry of the reaction (2005), J. Biol. Chem., 280, 40875-40884.
[Hallen 2013] Hallen, A.; Jamie, J.F.; Cooper, A.J. Lysine metabolism in mammalian brain an update on the importance of recent discoveries (2013), Amino Acids, 45, 1249-1272 .
[Watanabe 2014] Watanabe, S.; Tanimoto, Y.; Yamauchi, S.; Tozawa, Y.; Sawayama, S.; Watanabe, Y. Identification and characterization of trans-3-hydroxy-l-proline dehydratase and DELTA1-pyrroline-2-carboxylate reductase involved in trans-3-hydroxy-l-proline metabolism of bacteria (2014), FEBS Open Bio, 4, 240-250 .
[Hallen 2017] Hallen, A.; Cooper, A.J. Reciprocal control of thyroid binding and the pipecolate pathway in the brain (2017), Neurochem. Res., 42, 217-243 .